The structure of neoformed vessels in most important brain tumors, such as glioblastoma, is often abnormal with permeability of BBB
Innate Immunity Cells and the Neurovascular Unit. Ivan Presta, et al. Int J Mol Sci. 2018 Dec;19(12):3856. PMC6321635, F3

(A) The structure of neoformed vessels in most important brain tumors, such as glioblastoma, is often abnormal with permeability of BBB. VEGF is the major angiogenetic factor: it can be produced by cancer cells (mainly in hypoxic areas), MCs, PMNs and Macrophages. VEGF acting on TJs proteins synthesis, can enhance vessels permeability. Endothelial angiopoietin (ANGPT2) promote the recruitment of proangiogenic, M2-polarised macrophages. In endothelial cells the Ang/Tie pathway can regulate pathological vascular remodeling and vascular permeability during the processes of inflammation, tumor angiogenesis and metastasis. The same pathway can also be activated in macrophages and cancer cells. NK cells in GBM may exert a preferential killing activity of GBM stem-like cells. NK cells, by cytokine secretion, could be able to exchange TAMs polarization from anti-inflammatory to pro-inflammatory phenotype; (B) In subjects affected by sporadic Alzheimer’s disease (AD) Aβ amyloid accumulation is due to a reduced clearance from the brain, ascribable to reduced metabolism, diminished efflux across the BBB or decreased CSF bulk flow through glymphatic system. Both brain-derived and peripheral Aβ amyloid are transported through BBB by receptor-mediated transcytosis. Microglial cells can be activated by Aβ fibrils interacting with several receptors, thus inducing the production of pro-inflammatory mediators. Neutrophil Extracellular Traps (NETs) are fibers of decompacted chromatin decorated with antimicrobial proteins and histones originating from PMNs that can contribute to the activation of microglia and BBB leakage. Aβ amyloid causes MCs degranulation contributing also in such a way to neuroinflammation (NI).
